Type: protein
Organism: Homo sapiens

Curated causal relations that act on it:
- PVR (Poliovirus receptor) up-regulates the activity of [this protein] by binding.
  Evidence (PMID 30591568; Homo sapiens): Poliovirus receptor (PVR/CD155) is a ligand of the paired NK receptors, DNAM-1 (activating) and [this protein] (inhibiting). NK cells can kill cancer cells expressing PVR via the DNAM-1-mediated activating signaling (11,12).

Regulated entity: TIGIT
Identifier: Q495A1
Protein name: T-cell immunoreceptor with Ig and ITIM domains